MNXR129360: 3-deoxy-7-phosphoheptulonate synthase

Reaction: 2-Dehydro-3,5-dideoxy-D-arabino-heptonate 7-phosphate + phosphate = 2-Deoxy-D-erythrose 4-phosphate + phosphoenolpyruvate + H2O
Not balanced or not checked.
Compounds:
- 2-Dehydro-3,5-dideoxy-D-arabino-heptonate 7-phosphate (MNXM165886; sabiorkM:24876)
- phosphate (MNXM9; chebi:43474), HO4P, charge -2, SMILES [H]OP(=O)([O-])[O-]
- 2-Deoxy-D-erythrose 4-phosphate (MNXM165903; sabiorkM:24857), C4H9O6P, charge 0, SMILES O=CC[C@H](O)COP(=O)(O)O
- phosphoenolpyruvate (MNXM73; chebi:58702), C3H2O6P, charge -3, SMILES C=C(OP(=O)([O-])[O-])C(=O)[O-]
- H2O (WATER; mnx:WATER), H2O, charge 0, SMILES [H]O[H]
EC numbers: 2.5.1.54 (3-deoxy-7-phosphoheptulonate synthase)

The same reaction in each source database:
- SABIO-RK 10015: Phosphoenolpyruvate + H2O + 2-Deoxy-D-erythrose 4-phosphate = Phosphate + 2-Dehydro-3,5-dideoxy-D-arabino-heptonate 7-phosphate
